Target: CEP192
Organism: Homo sapiens
Identifier: Q8TEP8
Protein name: Centrosomal protein of 192 kDa

Regulation collected from pathway and interaction resources:
AURKA (Aurora kinase A) activates CEP192 [HINT, SIGNOR; PMID 32707033, 33961781, 35709258, 25042804]
PLK1 (Serine/threonine-protein kinase PLK1) activates CEP192 [PhosphoSite, REACH, SIGNOR, iPTMnet; PMID 25042804, 26012549]
Binding partners, no direction known: PLK4 [DIP, HINT, IntAct; PMID 24997597, 26188084, 32433990]

Intercellular roles and location: intracellular